CEP170P1 (centrosomal protein 170kDa pseudogene 1)
Signalling relations curated in SPIKE. Organism: Homo sapiens.

Interacts with: RUNX1T1 (Y2H) [PMID 16189514, 17145710]; AIMP2 (Y2H) [PMID 16189514]; RALYL (Y2H) [PMID 16189514]; ABI3 (Y2H) [PMID 16189514, 17145710]; CEP170P1 (Y2H) [PMID 16189514]; CEP170P1 (Y2H) [PMID 16189514]; C19orf25 (Y2H) [PMID 17145710]; CCDC120 (Y2H) [PMID 16189514, 17145710]; CENPO (Y2H) [PMID 16189514, 17145710]; LMO3 (Y2H) [PMID 16189514, 17145710]